MNXR106401: adenosine-tetraphosphate phosphohydrolase

Reaction: adenosine 5'-tetraphosphate + H2O = H(+) + ATP + phosphate
Mass and charge balanced.
EC numbers: 3.6.1.14 (adenosine-tetraphosphatase)

The same reaction in each source database:
- KEGG R00128 (adenosine-tetraphosphate phosphohydrolase): Adenosine tetraphosphate + H2O <=> ATP + Orthophosphate
- MetaCyc ADENOSINE-TETRAPHOSPHATASE-RXN: H2O + adenosine tetraphosphate => phosphate + ATP + H+
- Rhea 24500: adenosine 5'-tetraphosphate + H2O = phosphate + ATP + H(+)
- ModelSEED rxn00098 (Adenosine-tetraphosphate phosphohydrolase; R00128; adenosine-tetraphosphatase; adenosine-tetraphosphate phosphohydrolase): H2O + Adenosine tetraphosphate = ATP + Phosphate + H+
